EC 2.6.1.92: UDP-4-amino-4,6-dideoxy-N-acetyl-beta-L-altrosamine transaminase

Other names: UDP-4-dehydro-6-deoxy-D-glucose transaminase; UDP-beta-L-threo-pentapyranos-4-ulose transaminase
Class: Transferases (EC 2.-.-.-) > Transferring nitrogenous groups (EC 2.6.-.-) > Transaminases (EC 2.6.1.-)
Reaction catalysed:
- UDP-4-amino-4,6-dideoxy-N-acetyl-beta-L-altrosamine + 2-oxoglutarate = UDP-2-acetamido-2,6-dideoxy-beta-L-arabino-hex-4-ulose + L-glutamate
Rhea reactions: UDP-4-amino-4-deoxy-beta-L-arabinose + 2-oxoglutarate = UDP-beta-L-threo-pentopyranos-4-ulose + L-glutamate (RHEA:24710); UDP-4-amino-4,6-dideoxy-N-acetyl-beta-L-altrosamine + 2-oxoglutarate = UDP-2-acetamido-2,6-dideoxy-beta-L-arabino-hex-4-ulose + L-glutamate (RHEA:31767); UDP-2-acetamido-4-amino-2,4,6-trideoxy-alpha-D-galactose + 2-oxoglutarate = UDP-2-acetamido-2,6-dideoxy-alpha-D-xylo-hex-4-ulose + L-glutamate (RHEA:82315); UDP-4-amino-alpha-D-fucose + 2-oxoglutarate = UDP-4-dehydro-6-deoxy-alpha-D-glucose + L-glutamate (RHEA:82787)
Comments:
- The enzyme transfers the primary amino group of L-glutamate to C-4'' of UDP-4-dehydro sugars, forming a C-N bond in a stereo configuration opposite to that of UDP.
- The enzyme from the bacterium Bacillus cereus has been shown to act on UDP-2-acetamido-2,6-dideoxy-beta-L-arabino-hex-4-ulose, UDP-beta-L-threo-pentapyranos-4-ulose, UDP-4-dehydro-6-deoxy-D-glucose, and UDP-2-acetamido-2,6-dideoxy-alpha-D-xylo-hex-4-ulose. cf. EC 2.6.1.34, which catalyzes a similar reaction, but forms the C-N bond in the same stereo configuration as that of UDP.
Cofactors recorded on its proteins: pyridoxal 5'-phosphate (5)
Pathways recorded on its proteins:
- Cell wall biogenesis; cell wall polysaccharide biosynthesis (1)

Swiss-Prot proteins (5 in 5 organisms):
- Bacillus cereus (strain ATCC 14579 / DSM 31 / CCUG 7414 / JCM 2152 / NBRC 15305 / NCIMB 9373 / NCTC 2599 / NRRL B-3711): pat (Q814Z4)
- Campylobacter jejuni subsp. doylei (strain ATCC 49349 / DSM 104768 / CCUG 24567 / LMG 8803 / NCTC 11951 / IMVS 1141): pseC (Q5DNA5)
- Campylobacter jejuni subsp. jejuni serotype O:2 (strain ATCC 700819 / NCTC 11168): pseC (Q0P8W3)
- Campylobacter jejuni subsp. jejuni serotype O:23/36 (strain 81-176): pseC (Q5QKR7)
- Helicobacter pylori (strain ATCC 700392 / 26695) (Campylobacter pylori): pseC (O25130)
